# C1a-C4a:*-O4a:C2c-C2c
KEGG reaction class RC02626 (atom-type changes at the reaction centre, the different atoms and the matched atoms)

## Substrate-product pairs
- Linalool / (6E)-8-Oxolinalool
- 4,4'-Diaponeurosporene / 4,4'-Diaponeurosporen-4-al

## Reactions
- Linalool + 2 [Reduced NADPH---hemoprotein reductase] + 2 Oxygen <=> (6E)-8-Oxolinalool + 2 [Oxidized NADPH---hemoprotein reductase] + 3 H2O (R09925)
- 4,4'-Diaponeurosporene + 2 Reduced acceptor + 2 Oxygen <=> 4,4'-Diaponeurosporen-4-al + 2 Acceptor + 3 H2O (R09727)

## Orthologs
- diapolycopene oxygenase [EC:1.14.99.44] (K10210)
